Reaction: 3,4-dimethoxy-(E)-cinnamate + H2O2 = Acceptor + 2 H2O
Not balanced or not checked.
Compounds:
- 3,4-dimethoxy-(E)-cinnamate (MNXM117320; chebi:229728), C11H11O4, charge -1, SMILES COC1=C(OC)C=C(/C=C/C(=O)[O-])C=C1
- H2O2 (MNXM732620; chebi:16240), H2O2, charge 0, SMILES [H]OO[H]
- Acceptor (MNXM8975; keggC:C00028)
- H2O (WATER; mnx:WATER), H2O, charge 0, SMILES [H]O[H]

The same reaction in each source database:
- SABIO-RK: H2O2 + 3,4-Dimethoxycinnamic acid = 2 H2O + Oxidized donor

Names: lignin peroxidase
EC numbers: 1.11.1.14 (lignin peroxidase)
Source identifiers: SABIO-RK 6974
MetaNetX MNXR133091
